Automatic matches of the figure's words to Homo sapiens gene names (unchecked): LTA, LTB, MT-CO1, LCK

Caption: miRNAs were validated to modulate the metabolism of arachidonic acid (AA). In airway epithelial cells, RSVs are recognized by PAMPs such as TLRs, which subsequently activate signal pathways like NF-κB and affect the expression profile of miRNAs. MiRNAs regulate leukotriene synthesis by modulating AA metabolism, which mainly includes the LOX pathway and COX pathway. Thereinto, miR-219-2 can inhibit several enzymes such as cPLA2, 5-LOX, and LTA4H. Some miRNAs have been confirmed to inhibit the expression of 5-LOX, such as let-7, miR-19a, and miR-125. In addition, miR-146a, miR-135a, and miR-199 can regulate 5-LOX enzyme activity by downregulating FLAP; let-7 and miR-21 by downregulating p38 MAPK. Interference with these miRNAs may contribute to the consistently overexpressed leukotrienes. MiRNAs such as miR-16, miR-26, miR-30a, miR-143, and miR-146a may lead to the conversion of more AA to leukotriene by inhibiting the COX pathway. Besides, overexpression of miRNAs like miR-101 and miR-106a can suppress 12-LOX/15-LOX, which could disrupt the balance between pro-inflammatory and inflammation-resolving mediators. Among these miRNAs, let-7, miR-16-5p, miR-19a, miR-21, miR-26b, miR-30a-5p, miR-125a, miR-143, and miR-146a have been found abnormal expression in RSV infection.
Paper: miRNAs and Leukotrienes in Respiratory Syncytial Virus Infection. Zhi Liu, et al. Front Pediatr. 2021;9:602195. PMC8116547, F1
Pathway figure: miRNAs and Leukotrienes in Respiratory Syncytial Virus Infection
